MNXR94904: Transpot of 3-Hydroxypropionate

Reaction: 3-hydroxypropanoate [side 1] = 3-hydroxypropanoate [side 2]
Mass and charge balanced. Transport between compartments.
Compounds:
- 3-hydroxypropanoate (MNXM872; chebi:16510), C3H5O3, charge -1, SMILES O=C([O-])CCO

The same reaction in each source database:
- BiGG 3HPPt (Transpot of 3-Hydroxypropionate): 3-Hydroxypropanoate [extracellular] = 3-Hydroxypropanoate [cytosol]
- BiGG 3HPPtex (3-hydroxypropionate transport via diffusion (extracellular to periplasm)): 3-Hydroxypropanoate [periplasm] = 3-Hydroxypropanoate [extracellular]
- BiGG 3HPPtm (Transport of 3-Hydroxypropionate, Mitochondrial): 3-Hydroxypropanoate [mitochondrion] = 3-Hydroxypropanoate [cytosol]
- BiGG EX_3hpp_e (3-Hydroxypropanoate exchange): 3-Hydroxypropanoate [model boundary] = 3-Hydroxypropanoate [extracellular]
- MetaCyc TRANS-RXN0-465: 3-hydroxypropanoate [inside] => 3-hydroxypropanoate [outside]
- Rhea 34951: 3-hydroxypropanoate(out) = 3-hydroxypropanoate(in)
- ModelSEED rxn29193 (TRANS-RXN0-465.ce): Hydracrylic acid [inside] = Hydracrylic acid [outside]
- VMH 3HPPt: 3-hydroxypropionate [cytosol] => 3-hydroxypropionate [extracellular]
- VMH 3HPPtm: 3-hydroxypropionate [cytosol] => 3-hydroxypropionate [mitochondrion]
